Organism: Klebsiella pneumoniae subsp. pneumoniae MGH 78578
Source: RegPrecise 3
Regulator type: Transcription factor
Regulation mode: repressor
Size: 4 genes in 1 operons
Method: comparative genomics reconstruction; positions are relative to the first gene's start codon

Regulated operons:
- srlA-srlE-srlB-srlD. Sites: ATATTTCA-(13)-ATCTTTCA at -142 (score 8.7); ATCTTTCA-(13)-ATCTTTCA at -121 (score 9.3). Genes: srlA (KPN_03037): PTS system, glucitol/sorbitol-specific IIC component (EC 2.7.1.69); srlE (KPN_03038): PTS system, glucitol/sorbitol-specific IIB component and second of two IIC components (EC 2.7.1.69); srlB (KPN_03039): PTS system, glucitol/sorbitol-specific IIA component (EC 2.7.1.69); srlD (KPN_03040): Sorbitol-6-phosphate 2-dehydrogenase (EC 1.1.1.140).

Regulon: SrlR regulon
Biological process: Sorbitol utilization
Effector: Sorbitol-6-phosphate
Regulator family: DeoR
Regulator locus tag: KPN_03042
Regulog: SrlR - Enterobacteriales
